Organism: Homo sapiens
Source: DIANA-TarBase

Experimentally supported targets (174):
AAR2, ACTR2, ADSS2, AHNAK, APEX1, APMAP, APOOL, ARFGEF2, ARPP19, ASB1, ASH1L, ATG9A, ATP9A, B4GALT1, BCL9, BLMH, BRD4, BST2, C5orf63, CAND1, CASP2, CBL, CCND2, CCNT1, CDCA7L,
CHP1, CISH, CLMB, COL1A1, COL6A2, COPB2, CPAP, CPE, CRYBG1, CSE1L, CSNK1G1, DIP2C, DOCK6, DOK3, DST, DUSP8, DYNC1LI2, EEIG1, EIF2AK1, EMILIN2, EPG5, EYA3, EZR, FARP2, FARSA,
FBXO25, FNTB, FOXJ3, FRS2, G3BP1, GABPA, GABPB2, GATM, GLUL, GNAS, GNG2, GPR107, GPX7, GRK3, GSK3A, H1-4, H1-5, H2BC7, HCN2, HDAC8, HNRNPK, HSPG2, IER5, ITM2C, KAT6A,
KAT7, KCNH2, KCNK17, KHNYN, KLF3, KMT2B, KMT2D, KRCC1, LENG8, LNPEP, LTA4H, MACF1, MAML1, MAP3K9, MEF2C, MICAL2, MKLN1, MSN, NAP1L1, NDST1, NFYC, NONO, NOTCH3, NRBP1, NSD1,
NSUN7, NUCLEOLIN, NUFIP2, NUP188, NUSAP1, OAZ2, PCSK9, PER2, PGM1, PHLDB2, PIAS1, PLPPR4, PNRC1, POLK, PPP2R5E, PPP5C, PTBP3, PUDP, PYGO2, RAB11FIP2, RAB30, RAB3B, RBPJ, RC3H1, RC3H2,
RGS4, RNPEPL1, SCD, SEC24A, SEC24C, SH3PXD2A, SHFL, SHOC2, SLC1A5, SLC39A14, SLF1, SMAD4, SMYD1, SNX2, SNX29, SRRM2, SSRP1, ST14, STX12, SUMO3, TAOK1, TATDN2, TAX1BP1, TCF7L2, TMEM127,
TMEM140, TMEM214, TMX3, TNPO1, TNS1, TPM4, TRIM23, TSC22D1, TXLNA, UBA6, UNC13A, USP22, VAT1L, VPS8, WAC, WBP1L, WNK1, WTAP, YWHAH, ZBTB44, ZC3H11A, ZDHHC18, ZNF281, ZSWIM8

microRNA: hsa-miR-28-5p
